L-proline biosynthesis in Prochlorococcus marinus (strain AS9601)

Class: Amino-acid biosynthesis

Sub-pathway: L-glutamate 5-semialdehyde from L-glutamate
Step 1 of 2: Glutamate 5-kinase, gene proB (A9601_08521), UniProt A2BQS5, EC 2.7.2.11
  L-glutamate + ATP = L-glutamyl 5-phosphate + ADP [RHEA:14877]
  Location: Cytoplasm
  Evidence for the pathway: by sequence model
Step 2 of 2: Gamma-glutamyl phosphate reductase, gene proA (A9601_06461), UniProt A2BQ71, EC 1.2.1.41
  L-glutamate 5-semialdehyde + phosphate + NADP(+) = L-glutamyl 5-phosphate + NADPH + H(+) [RHEA:19541]
  Location: Cytoplasm
  Function: Catalyzes the NADPH-dependent reduction of L-glutamate 5-phosphate into L-glutamate 5-semialdehyde and phosphate. The product spontaneously undergoes cyclization to form 1-pyrroline-5-carboxylate.
  Evidence for the pathway: by sequence model
